Reaction: 8 hv (MNXM527199) + 2 NADP(+) (MNXM5) + 2 H2O (WATER) = O2 (MNXM735438) + 2 NADPH (MNXM738702)
Not balanced or not checked.
Compounds:
- hv (MNXM527199; seedM:cpd30058)
- NADP(+) (MNXM5; chebi:58349), C21H25N7O17P3, charge -3, SMILES NC(=O)C1=CC=C[N+]([C@@H]2O[C@H](COP(=O)([O-])OP(=O)([O-])OC[C@H]3O[C@@H](N4C=NC5=C4N=CN=C5N)[C@H](OP(=O)([O-])[O-])[C@@H]3O)[C@@H](O)[C@H]2O)=C1
- H2O (WATER; mnx:WATER), H2O, charge 0, SMILES [H]O[H]
- O2 (MNXM735438; chebi:15379), O2, charge 0, SMILES O=O
- NADPH (MNXM738702; chebi:57783), C21H26N7O17P3, charge -4, SMILES NC(=O)C1=CN([C@@H]2O[C@H](COP(=O)([O-])OP(=O)([O-])OC[C@H]3O[C@@H](N4C=NC5=C4N=CN=C5N)[C@H](OP(=O)([O-])[O-])[C@@H]3O)[C@@H](O)[C@H]2O)C=CC1

The same reaction in each source database:
- ModelSEED: H2O + NADP + 4 hv = NADPH + 0.5 O2 + H+

Names: R_REner03_p

Source identifiers: ModelSEED rxn34327
MetaNetX MNXR180640
